Curated chemical-gene interactions, Comparative Toxicogenomics Database
Organism: Mus musculus

The compound results in decreased expression of mRNA:
- Dct, Tyr (PMID 30849679)

The compound results in decreased expression of protein:
- Dct, Mitf (PMID 30849679)

The compound results in increased phosphorylation of protein:
- Mapk1, Mapk3 (PMID 30849679)

Interactions in context:
- 2-(2-amino-3-methoxyphenyl)-4H-1-benzopyran-4-one inhibits the reaction [the compound results in increased phosphorylation of MAPK1 protein] (PMID 30849679)
- 2-(2-amino-3-methoxyphenyl)-4H-1-benzopyran-4-one inhibits the reaction [the compound results in increased phosphorylation of MAPK3 protein] (PMID 30849679)
- 2-(2-amino-3-methoxyphenyl)-4H-1-benzopyran-4-one inhibits the reaction [[Cycloheximide co-treated with the compound] results in increased degradation of MITF protein] (PMID 30849679)
- [Cycloheximide co-treated with the compound] results in increased degradation of MITF protein (PMID 30849679)
- 2-(2-amino-3-methoxyphenyl)-4H-1-benzopyran-4-one inhibits the reaction [the compound results in decreased activity of TYR protein] (PMID 30849679)
- the compound results in decreased expression of and results in decreased activity of TYR protein (PMID 30849679)

Effects on cell and tissue processes:
- 2-(2-amino-3-methoxyphenyl)-4H-1-benzopyran-4-one inhibits the reaction [[the compound affects melanin biosynthetic process] which results in decreased abundance of Melanins], in Melanocytes, Cell Line, Tumor (PMID 30849679)
- the compound affects melanin biosynthetic process, in Melanocytes, Cell Line, Tumor (PMID 30849679)
- [the compound affects melanin biosynthetic process] which results in decreased abundance of Melanins, in Melanocytes, Cell Line, Tumor (PMID 30849679)

Compound: 4-(1-phenylethyl)-1,3-benzenediol (MeSH C512391)
